Pathway figure: Pathway diagram of the CTLA4 signaling in cytotoxic T lymphocytes from the IPA
Paper: Gene expression patterns in peripheral blood cells associated with radiographic severity in African Americans with early rheumatoid arthritis. Richard J. Reynolds, et al. Rheumatol Int. ;33(1):129-137. PMC3769702, Fig 5
Automatic matches of the figure's words to Homo sapiens gene names (unchecked): CTLA4, CD80, CD86, CD4, CD28, LAT, LCK, PLCG1, GRB2, SYK, FYN, JAK2

Caption: Pathway diagram of the CTLA4 signaling in cytotoxic T lymphocytes from the IPA. Genes that have a positive fold change (up-regulated) are indicated in red, and those with a negative fold change (down-regulated) in green. Genes in gray were present in the analysis, but did not meet the 1.5-fold change cutoff used in this analysis. The intensity of the color is indicative of the degree of regulation. Genes in white did not have expression data available. For interpretability, both up- and down-regulated genes at baseline are shown in the same diagram, although the pathway was significant for only up-regulated at baseline and 36 months and not for either time point for the down-regulation. TCR and AP2 (indicated in bold) met the 1.5-fold change threshold at baseline, but not at 3 years, all other values remained the same
